L-histidine degradation into L-glutamate in Salmonella typhi

Class: Amino-acid degradation

Sub-pathway: N-formimidoyl-L-glutamate from L-histidine
Step 1 of 3: Histidine ammonia-lyase, gene hutH (STY0824), UniProt Q8Z896, EC 4.3.1.3
  L-histidine = trans-urocanate + NH4(+) [RHEA:21232]
  Location: Cytoplasm
  Evidence for the pathway: by sequence model
Step 2 of 3: Urocanate hydratase, gene hutU (STY0823), UniProt Q8Z897, EC 4.2.1.49
  4-imidazolone-5-propanoate = trans-urocanate + H2O [RHEA:13101]
  Cofactors: NAD(+)
  Location: Cytoplasm
  Function: Catalyzes the conversion of urocanate to 4-imidazolone-5-propionate.
  Evidence for the pathway: by sequence model
Step 3 of 3: Imidazolonepropionase, gene hutI (STY0820), UniProt Q8Z8A0, EC 3.5.2.7
  4-imidazolone-5-propanoate + H2O = N-formimidoyl-L-glutamate [RHEA:23660]
  Cofactors: Zn(2+), Fe(3+)
  Location: Cytoplasm
  Evidence for the pathway: by sequence model

Sub-pathway: L-glutamate from N-formimidoyl-L-glutamate (hydrolase route)
Step 1 of 1: Formimidoylglutamase, gene hutG (STY0821), UniProt Q8Z899, EC 3.5.3.8
  N-formimidoyl-L-glutamate + H2O = formamide + L-glutamate [RHEA:22492]
  Cofactors: Mn(2+)
  Evidence for the pathway: by sequence model
